Complex: APP(AICD)-FOXO3 complex
Species: Homo sapiens
Database: CORUM
Description: In human cells, AICD physically interacts with FoxO1, FoxO3a, or FoxO4 in HEK 293T cells in the cytoplasm, translocates with Foxo3a into the nucleus upon oxidative stress, and promotes FoxO-induced transcription of pro-apoptotic gene Bim. Data demonstrate that APP modulates FoxO-mediated cell death through AICD, which acts as a transcriptional co-activator of FoxO (PMID: 24832605). AICD is a small APP intracellular domain.
Synonyms: APP(AICD)-FOXO3a complex
Functions: amyloid-beta binding; cytoplasm; response to oxidative stress; cell death
Drugs: Aducanumab reduced brain amyloid-beta plaques in a time- and dose-dependent manner and a slowed decline in cognition in the high-dose treated group. It has been the first drug targeting the AD pathologic hallmark and has effectively reduced the clinical progression of the disease, however, was only effective in the mild or early stages of AD (PMID: 36775284). Lecanemab (Leqembi) did not slow cognitive decline in APOE4 carriers; rather, it enhanced the decline in study participants with 2 APOE4 genes (PMID: 37676096).
Cell line: HEK 293T cells; SY-SH5Y cells
Purification: coimmunoprecipitation
Reference: PMID 24832605

Subunits (2):
- FOXO3 (forkhead box O3): Forkhead box protein O3
- APP (amyloid beta precursor protein): Amyloid-beta precursor protein
